Organism: Homo sapiens

Function:
Facilitative glucose transporter. This isoform may be responsible for constitutive or basal glucose uptake. Has a very broad substrate specificity; can transport a wide range of aldoses including both pentoses and hexoses.

Enzyme or complex: Glucose transporter member 1 (Solute carrier family 2, facilitated glucose transporter member 1, SLC2A1, UniProt P11166)